Probable saccharopine dehydrogenase (gene SCCPDH, UniProt Q8NBX0, HMDBP07267, locus 1q44)

Organism: Homo sapiens
EC: 1.-.-.-
General function: Involved in catalytic activity
Specific function: N(6)-(L-1,3-dicarboxypropyl)-L-lysine + NAD(+) + H(2)O = L-glutamate + 2-aminoadipate 6-semialdehyde + NADH
Domains: Saccharop_dh (PF03435)

Associated metabolites
NAD; NADH; Saccharopine

Gene Ontology
Function: catalytic activity; binding
Process: metabolic process

References
PMID 14702039, PMID 15489334, PMID 16710414, PMID 10810093